GATAD1 (Homo sapiens): relations recorded in Comparative Toxicogenomics Database
Gene-to-gene relations here were derived automatically, often by joining two papers through a shared chemical. They need not mean that one gene acts on the other.

GATAD1 has its expression controlled by PIK3CA [PMID 20453058].
GATAD1 is affected by Vitamin E [PMID 19244175]; aflatoxin B1 [PMID 27153756]; all-trans-retinoic acid [PMID 15498508]; benzo[a]pyrene [PMID 27901495, 32717239]; bisphenol A [PMID 25181051, 26063408, 33376534, 33670352]; cadmium dichloride [PMID 26472689]; cisplatin [PMID 27392435]; copper(II) sulfate [PMID 19549813]; coumestrol [PMID 19167446]; doxorubicin [PMID 29803840]; ethyl methanesulfonate [PMID 23649840]; formaldehyde [PMID 23649840]; geraniol [PMID 27683099]; methyl methanesulfonate [PMID 23649840]; nickel atom [PMID 25583101]; silicon dioxide [PMID 25351596]; tamibarotene [PMID 15498508]; trichostatin A [PMID 28542535]; valproic acid [PMID 17963808, 23179753, 25979313].